Relations of Homo sapiens CENPL in Comparative Toxicogenomics Database, through Pathway Commons
Pathway Commons computed the links between genes from records about chemicals. Many just mean that two genes share a chemical or a treatment in the cited papers.

CENPL has its state changed by AQP7 [PMID 11972053, 32406909]; AQP9 [PMID 11972053, 19341753, 32406909]; AS3MT [PMID 28537708, 32406909]; CTSL [PMID 23968587, 32406909]; GSTO1 [PMID 16930657, 32406909]; PNP [PMID 12928150, 19248796, 32406909]; SLCO1B1 [PMID 16479312, 32406909].
CENPL is affected by 2-methylcholine [PMID 21179406]; 2-palmitoylglycerol [PMID 37199045]; 3-methylcholanthrene [PMID 20348232]; Arsenic [PMID 18414638]; Dasatinib [PMID 20579391]; Delta(9)-tetrahydrocannabinol [PMID 18454173]; Enterolactone [PMID 19167446]; N(alpha)-methyl-L-tryptophan [PMID 31054353]; N-Nitrosopyrrolidine [PMID 32234424]; Resveratrol [PMID 19167446]; acrylamide [PMID 32763439]; aflatoxin B1 [PMID 20106945]; all-trans-retinoic acid [PMID 33167477]; arsenite(3-) [PMID 32406909]; atrazine [PMID 22378314]; benzo[a]pyrene [PMID 27901495]; benzo[a]pyrene diol epoxide I [PMID 20382639]; bisphenol A [PMID 29275510]; calcitriol [PMID 21592394]; coumestrol [PMID 19167446]; dioxygen [PMID 26516004]; formaldehyde [PMID 20655997]; lucanthone [PMID 21148553]; ozone [PMID 35430440]; sunitinib [PMID 31533062].
CENPL is affected by testosterone [PMID 21592394]; valproic acid [PMID 28001369].
CENPL is in a complex with AHR; G3BP1.